Organism: Streptomyces coelicolor A3(2)
Source: Abasy Atlas
Method: natural decomposition of the regulatory network into locally independent modules

Genes:
- SCO0475
- SCO2505: ABC-transporter metal-binding lipoprotein
- SCO2506: metal transport ABC transporter
- SCO2507: metal transport ABC transporter
- SCO2508: metal uptake regulation protein
- SCO7676
- SCO7682
- rpmB1
- rpmB2
- rpmE2-1
- rpmF1
- rpmF2
- rpmG1
- rpmG2
- rpmG3
- rpsN

Regulatory module: Module M14: translation
Enriched processes: translation (GO:0006412, q = 4.8e-10)
